One lipid class (a kind of Ganglioside GT1a), from SwissLipids.
SMILES: [C@@]1(O[C@H]2[C@H]([C@H](O[C@H]([C@@H]2O)O[C@@H]3[C@H](O[C@@H](OC[C@@H]([C@@H](/C=C/CCCCCCCCCCCCCCC)O)NC(=O)*)[C@@H]([C@H]3O)O)CO)CO)O[C@H]4[C@@H]([C@H]([C@@H](O)[C@H](O4)CO)O[C@H]5[C@@H]([C@@H](O[C@]6(O[C@]([C@@H]([C@H](C6)O)NC(C)=O)([C@@H]([C@H](O[C@]7(O[C@]([C@@H]([C@H](C7)O)NC(C)=O)([C@@H]([C@@H](CO)O)O)[H])C(=O)[O-])CO)O)[H])C([O-])=O)[C@H]([C@H](O5)CO)O)O)NC(C)=O)(O[C@]([C@H](NC(=O)C)[C@H](C1)O)([C@@H]([C@H](O)CO)O)[H])C([O-])=O

This is Ganglioside GT1a(d20:1(4E)).